par-4
Caenorhabditis elegans, iPTMnet

Note: the organism is that of the substrates

Substrates (phosphorylation sites) (1):
- aak-2 (5'-AMP-activated protein kinase catalytic subunit alpha-2): T243 (UniProt); PMID 15574588
